Pathway figure: Possible mechanisms of estrogen or EED action
Paper: Estrogenic Endocrine Disrupting Chemicals Influencing NRF1 Regulated Gene Networks in the Development of Complex Human Brain Diseases. Mark Preciados, et al. Int J Mol Sci. 2016 Dec;17(12):2086. PMC5187886, F2
Candidate Homo sapiens genes, from OCR of the figure and alias matching: PTEN, SON, DSP, NRF1, SP1, FOS, JUN

Caption: Possible mechanisms of estrogen or EED action. Genomic mechanism involves the nuclear form of estrogen receptors ER-α or ER-β which associates with either the estrogen response element (ERE) or Fos/Jun heterodimers that bind, in turn to activator protein-1 (AP-1) sites, whereas plasma membrane bound ER-mediated mechanisms include the activation of an ER linked to the phosphatidylinositol 3-kinase (PI3-K)/Akt, ERK1/2 mitogen-activated protein kinase (MAPK) pathways, protein kinase C (PKC), and cAMP/protein kinase A (PKA) converging with the genomic pathway. Actions of neurotrophins are influenced by estrogens or EEDs and vice versa. These pathways are also activated by reactive oxygen species (ROS). ROS mediated redox signaling leading to the activation of Akt/ERK/PKC pathways modulates nuclear transcription factors (e.g., ER, CREB, c-Fos/c-Jun, NRF1) binding to their DNA motifs in the regulatory regions in DNA sequences of genes associated with growth and survival of brain cells, neurogenesis and neuroplasticity, synaptogenesis and synaptic plasticity and cognitive function. Estrogenic effects mediated through these pathways are inhibited by antioxidants.
